A human gene variant entry

[Variations]
mutations; OmimVar: 157129

[Networks]
Cytoskeleton in neurons (nt06541)

[Diseases]
Periventricular nodular heterotopia (H00270)
Deafness, autosomal dominant (H00604)

Name of this variant: MAP1B mutation
KEGG variant 4131v1, Homo sapiens
Type: Loss of function
Gene: MAP1B  microtubule associated protein 1B

[References]
Heinzen EL et al. De novo and inherited private variants in MAP1B in periventricular nodular heterotopia. PLoS Genet 14:e1007281 (2018) doi:10.1371/journal.pgen.1007281
Cui L et al. Mutations of MAP1B encoding a microtubule-associated phosphoprotein cause sensorineural hearing loss. JCI Insight 5:136046 (2020) doi:10.1172/jci.insight.136046
